# Heme biosynthesis
Organism: Homo sapiens
Source: UniProt keyword, keyword

Members (16):
- ALAD, ALAS1, ALAS2, COX10, COX15, CPOX, FECH, FXN, HMBS, IBA57, Mgu, PPOX, SLC25A39, SRRD, TMEM14C, UROD